# Targets of SKP1

Organism: Saccharomyces cerevisiae S288C
Source: Saccharomyces Genome Database

Repressed targets (1):
- CDH1 (YGL003C), Cdh1p: Western blot

Regulator gene: YDR328C, SCF ubiquitin ligase subunit SKP1
